Disease: Erythema multiforme
KEGG disease H01695
Category: Immune system disease; Skin disease

Erythema multiforme (EM) is an immune-mediated, mucocutaneous condition characterized by "target" lesions. Classically, EM has been separated into 2 subgroups, EM minor and EM major. In EM minor, lesions often present as papules, which might enlarge and eventually form the typical target lesion with erythema surrounding an area of central clearing. The rash in EM minor preferentially affects the limbs, specifically the extensor surfaces, however, it can also be seen throughout the body, excluding mucous membranes. EM major has mucous membrane involvement. The oral mucosa is most commonly affected, initially with edema that progresses to superficial erosions. Other surfaces that might be involved include the anogenital, ocular, and nasal mucosa. Although previously thought to be on a similar continuum of EM, and histologically appearing the same, Stevens-Johnson syndrome (SJS) is increasingly being considered a separate disease process. It is currently believed that EM is a result of an immune reaction to an inciting infectious or pharmacologic antigen. The most common infectious organisms in EM are herpes simplex virus types 1 and 2, as well as Mycoplasma pneumonia. The first line of treatment for EM is removal of the inciting factor when possible. Systemic steroids have been suggested as adjuvant therapy based on their immunosuppressant effects. To date, their use has been limited to EM major, as EM minor is self-limited.

Drugs
- Triamcinolone acetonide
- Dexamethasone
- Dexamethasone sodium phosphate
- Hydrocortisone
- Hydrocortisone sodium succinate
- Prednisolone
- Prednisolone sodium phosphate
- Methylprednisolone
- Methylprednisolone sodium succinate
- Corticotropin
- Cortisone acetate

Classification
- Human diseases in ICD-11 classification > 14 Diseases of the skin > Inflammatory dermatoses > Inflammatory erythemas and other reactive inflammatory dermatoses > EB12  Erythema multiforme

Comment
- See also H01694 Stevens-Johnson syndrome and Toxic epidermal necrolysis, H00365 Herpes simplex infection, and H00341 Mycoplasma pneumonia.

Cross-references
- ICD-11: EB12
- MeSH: D004892

References
- Chan M and Goldman RD. Erythema multiforme in children: the steroid debate. Can Fam Physician 59:635-6 (2013) doi:10.1111/j.1600-0714.2010.00912.x
- AlFar MY et al. The use of corticosteroids in management of Herpes associated Erythema Multiforme. J Pak Med Assoc 65:1351-3 (2015) PMID:26627523 [drug]
